Pathway figure: F igure  5.—
Paper: Caenorhabditis elegans atx-2 Promotes Germline Proliferation and the Oocyte Fate. Eleanor M. Maine, et al. Genetics. 2004 Oct;168(2):817-830. PMC1448847, F5
Possible Caenorhabditis elegans genes, matched automatically to the figure's text: gld-2, glp-1, atx-2, gld-1, nos-3

Caption: Models for the regulation of germline proliferation and meiotic entry. In each case, GLP-1 signaling is shown to repress three meiotic entry pathways. For simplicity, the targets of the third pathway are not shown. (A) Model 1. ATX-2 activity is repressed by GLD-1 and GLD-2. ATX-2 may positively regulate genes required for proliferation (Y) and/or negatively regulate genes required for meiosis (Z). (B) Model 2. ATX-2 acts in parallel with the GLD-1 and GLD-2 pathways to regulate common targets. For example, ATX-2 upregulates Y, a negative target of GLD-1, and represses Z, a positive target of GLD-2. Other possibilities exist. (C) Model 3. ATX-2 represses the third meiotic entry pathway. Components of the third pathway are not known, therefore we simply indicate it as lying downstream of NOS-3. Since ATX-2 can suppress gld-2 gld-1 double mutants, we have shown ATX-2 as interacting with the third pathway at a point downstream of NOS-3. See text.
